Trichloroacetic Acid
Mus musculus, Comparative Toxicogenomics Database, MeSH D014238

Trichloroacetic Acid results in increased expression of mRNA:
- Acaa1a, Acadl, Acot1, Acox1, Cpt2, Cyp4a10, Ehhadh (PMID 23575800)
- Myc (PMID 11532874)

Trichloroacetic Acid results in increased expression of protein:
- Jun, Myc (PMID 10774822)
- Pcna (PMID 11284051)
- Tnf (PMID 20391627)

Trichloroacetic Acid results in decreased methylation of gene:
- Igf2 (PMID 15036762)
- Myc (PMID 11284051)

Trichloroacetic Acid results in decreased methylation of promoter:
- Jun, Myc (PMID 10774822)

Trichloroacetic Acid results in increased activity of protein:
- Mpo (PMID 20391627)
- Ppara (PMID 10581215)

Trichloroacetic Acid affects the activity of protein:
- Ppara (PMID 23575800)

Interactions in context:
- Methionine inhibits the reaction [[Trichloroacetic Acid results in decreased methylation of JUN promoter] which results in increased expression of JUN mRNA] (PMID 10774822, 10774822)
- Methionine inhibits the reaction [Trichloroacetic Acid results in increased expression of JUN protein] (PMID 10774822)
- [Trichloroacetic Acid results in decreased methylation of JUN promoter] which results in increased expression of JUN mRNA (PMID 10774822, 10774822)
- Methionine inhibits the reaction [[Trichloroacetic Acid results in decreased methylation of MYC promoter] which results in increased expression of MYC mRNA] (PMID 10774822, 10774822)
- Methionine inhibits the reaction [Trichloroacetic Acid results in increased expression of MYC protein] (PMID 10774822)
- [Trichloroacetic Acid results in decreased methylation of MYC promoter] which results in increased expression of MYC mRNA (PMID 10774822, 10774822)

Effects on cell and tissue processes:
- Trichloroacetic Acid results in decreased cell growth, in Embryoid Bodies (PMID 36277366)
- Trichloroacetic Acid affects the reaction [Trichloroethylene affects metabolic process], in Serum (PMID 23575800)
- Trichloroacetic Acid affects the reaction [Trichloroethylene affects metabolic process], in Urine (PMID 23575800)
